Enzyme: acyl-lysine deacylase
EC 3.5.1.17
Class: Hydrolases > Acting on carbon-nitrogen bonds, other than peptide bonds > In linear amides
Systematic name: N6-acyl-L-lysine amidohydrolase
Also called: epsilon-lysine acylase; 6-N-acyl-L-lysine amidohydrolase

Reaction:
* N6-acyl-L-lysine + H2O = a carboxylate + L-lysine

Reactions in KEGG:
* 6-Acetamido-2-oxohexanoate + H2O <=> Acetate + 6-Amino-2-oxohexanoate (R04174)
* N6-Acetyl-L-lysine + H2O <=> Acetate + L-Lysine (R00458)
* N6-Acyl-L-lysine + H2O <=> Carboxylate + L-Lysine (R00545)

Substrates:
* N6-acyl-L-lysine; H2O

Products:
* carboxylate; L-lysine

Pathways:
* Lysine degradation (map00310)
* Metabolic pathways (map01100)

History:
* EC 3.5.1.17 created 1965

References:
* PAIK WK et al. epsilon-lysine acylase. Arch Biochem Biophys 69:56-66 (1957) PMID:13445179
